Ferricytochrome (cpd00685) in ModelSEED biochemistry

formula C33H30FeN4O4, charge 3, mass 602.0

KEGG C00923; BiGG ficytC, ficytc, ficytcc553

Formed in:
- 3 H+ + Nitrate + Ferrocytochrome <=> H2O + Nitrite + Ferricytochrome (rxn02205, EC 1.9.6.1)
- 3 H+ + Nitrate + 2 Ferrocytochrome <=> H2O + Nitrite + 2 Ferricytochrome (rxn11973, EC 1.9.6.1)
Consumed in:
- NADPH + 2 Ferricytochrome <=> NADP + H+ + 2 Ferrocytochrome (rxn00079, EC 1.6.2.4)
- H2O + Niacin + 2 Ferricytochrome <=> 2 H+ + 2 Ferrocytochrome + 6-Hydroxynicotinate (rxn16315, EC 1.17.2.1)